Man1b1 (MGI:MGI:2684954)
GO-CAM causal activity model. Organism: Mus musculus.

Annotated activities:
- Man1b1 has mannosyl-oligosaccharide 1,2-alpha-mannosidase activity [PMID 15294975]
- Man1b1 acts causally upstream of or within ERAD pathway [PMID 15294975]